Organism: Homo sapiens

Regulation collected from pathway and interaction resources:
BIRC6+RPS27A complex activates [this gene product] [SIGNOR; PMID 34199813]
BIRC6+UBA52 complex activates [this gene product] [SIGNOR; PMID 34199813]
BIRC6+UBB complex activates [this gene product] [SIGNOR; PMID 34199813]
BIRC6+UBC complex activates [this gene product] [SIGNOR; PMID 34199813]
RPS27A+UBE2A complex activates [this gene product] [SIGNOR; PMID 34199813]
RPS27A+UBE2B complex activates [this gene product] [SIGNOR; PMID 34199813]
RPS27A+UBE2C complex activates [this gene product] [SIGNOR; PMID 34199813]
RPS27A+UBE2D1 complex activates [this gene product] [SIGNOR; PMID 34199813]
RPS27A+UBE2D2 complex activates [this gene product] [SIGNOR; PMID 34199813]
RPS27A+UBE2D3 complex activates [this gene product] [SIGNOR; PMID 34199813]
RPS27A+UBE2D4 complex activates [this gene product] [SIGNOR; PMID 34199813]
RPS27A+UBE2E1 complex activates [this gene product] [SIGNOR; PMID 34199813]
RPS27A+UBE2E2 complex activates [this gene product] [SIGNOR; PMID 34199813]
RPS27A+UBE2E3 complex activates [this gene product] [SIGNOR; PMID 34199813]
RPS27A+UBE2G1 complex activates [this gene product] [SIGNOR; PMID 34199813]
RPS27A+UBE2G2 complex activates [this gene product] [SIGNOR; PMID 34199813]
RPS27A+UBE2H complex activates [this gene product] [SIGNOR; PMID 34199813]
RPS27A+UBE2I complex activates [this gene product] [SIGNOR; PMID 34199813]
RPS27A+UBE2J1 complex activates [this gene product] [SIGNOR; PMID 34199813]
RPS27A+UBE2J2 complex activates [this gene product] [SIGNOR; PMID 34199813]
RPS27A+UBE2K complex activates [this gene product] [SIGNOR; PMID 34199813]
RPS27A+UBE2L3 complex activates [this gene product] [SIGNOR; PMID 34199813]
RPS27A+UBE2L5 complex activates [this gene product] [SIGNOR; PMID 34199813]
RPS27A+UBE2L6 complex activates [this gene product] [SIGNOR; PMID 34199813]
RPS27A+UBE2M complex activates [this gene product] [SIGNOR; PMID 34199813]
RPS27A+UBE2N complex activates [this gene product] [SIGNOR; PMID 34199813]
RPS27A+UBE2NL complex activates [this gene product] [SIGNOR; PMID 34199813]
RPS27A+UBE2Q1 complex activates [this gene product] [SIGNOR; PMID 34199813]
RPS27A+UBE2Q2 complex activates [this gene product] [SIGNOR; PMID 34199813]
RPS27A+UBE2R2 complex activates [this gene product] [SIGNOR; PMID 34199813]
RPS27A+UBE2S complex activates [this gene product] [SIGNOR; PMID 34199813]
RPS27A+UBE2T complex activates [this gene product] [SIGNOR; PMID 34199813]
RPS27A+UBE2U complex activates [this gene product] [SIGNOR; PMID 34199813]
RPS27A+UBE2V1 complex activates [this gene product] [SIGNOR; PMID 34199813]
RPS27A+UBE2V2 complex activates [this gene product] [SIGNOR; PMID 34199813]
RPS27A+UBE2W complex activates [this gene product] [SIGNOR; PMID 34199813]
RPS27A+UBE2Z complex activates [this gene product] [SIGNOR; PMID 34199813]
UBA52+UBE2A complex activates [this gene product] [SIGNOR; PMID 34199813]
UBA52+UBE2B complex activates [this gene product] [SIGNOR; PMID 34199813]
UBA52+UBE2C complex activates [this gene product] [SIGNOR; PMID 34199813]
UBA52+UBE2D1 complex activates [this gene product] [SIGNOR; PMID 34199813]
UBA52+UBE2D2 complex activates [this gene product] [SIGNOR; PMID 34199813]
UBA52+UBE2D3 complex activates [this gene product] [SIGNOR; PMID 34199813]
UBA52+UBE2D4 complex activates [this gene product] [SIGNOR; PMID 34199813]
UBA52+UBE2E1 complex activates [this gene product] [SIGNOR; PMID 34199813]
UBA52+UBE2E2 complex activates [this gene product] [SIGNOR; PMID 34199813]
UBA52+UBE2E3 complex activates [this gene product] [SIGNOR; PMID 34199813]
UBA52+UBE2G1 complex activates [this gene product] [SIGNOR; PMID 34199813]
UBA52+UBE2G2 complex activates [this gene product] [SIGNOR; PMID 34199813]
UBA52+UBE2H complex activates [this gene product] [SIGNOR; PMID 34199813]
UBA52+UBE2I complex activates [this gene product] [SIGNOR; PMID 34199813]
UBA52+UBE2J1 complex activates [this gene product] [SIGNOR; PMID 34199813]
UBA52+UBE2J2 complex activates [this gene product] [SIGNOR; PMID 34199813]
UBA52+UBE2K complex activates [this gene product] [SIGNOR; PMID 34199813]
UBA52+UBE2L3 complex activates [this gene product] [SIGNOR; PMID 34199813]
UBA52+UBE2L5 complex activates [this gene product] [SIGNOR; PMID 34199813]
UBA52+UBE2L6 complex activates [this gene product] [SIGNOR; PMID 34199813]
UBA52+UBE2M complex activates [this gene product] [SIGNOR; PMID 34199813]
UBA52+UBE2N complex activates [this gene product] [SIGNOR; PMID 34199813]
UBA52+UBE2NL complex activates [this gene product] [SIGNOR; PMID 34199813]
UBA52+UBE2Q1 complex activates [this gene product] [SIGNOR; PMID 34199813]
UBA52+UBE2Q2 complex activates [this gene product] [SIGNOR; PMID 34199813]
UBA52+UBE2R2 complex activates [this gene product] [SIGNOR; PMID 34199813]
UBA52+UBE2S complex activates [this gene product] [SIGNOR; PMID 34199813]
UBA52+UBE2T complex activates [this gene product] [SIGNOR; PMID 34199813]
UBA52+UBE2U complex activates [this gene product] [SIGNOR; PMID 34199813]
UBA52+UBE2V1 complex activates [this gene product] [SIGNOR; PMID 34199813]
UBA52+UBE2V2 complex activates [this gene product] [SIGNOR; PMID 34199813]
UBA52+UBE2W complex activates [this gene product] [SIGNOR; PMID 34199813]
UBA52+UBE2Z complex activates [this gene product] [SIGNOR; PMID 34199813]
UBB+UBE2A complex activates [this gene product] [SIGNOR; PMID 34199813]
UBB+UBE2B complex activates [this gene product] [SIGNOR; PMID 34199813]
UBB+UBE2C complex activates [this gene product] [SIGNOR; PMID 34199813]
UBB+UBE2D1 complex activates [this gene product] [SIGNOR; PMID 34199813]
UBB+UBE2D2 complex activates [this gene product] [SIGNOR; PMID 34199813]
UBB+UBE2D3 complex activates [this gene product] [SIGNOR; PMID 34199813]
UBB+UBE2D4 complex activates [this gene product] [SIGNOR; PMID 34199813]
UBB+UBE2E1 complex activates [this gene product] [SIGNOR; PMID 34199813]
UBB+UBE2E2 complex activates [this gene product] [SIGNOR; PMID 34199813]
UBB+UBE2E3 complex activates [this gene product] [SIGNOR; PMID 34199813]
UBB+UBE2G1 complex activates [this gene product] [SIGNOR; PMID 34199813]
UBB+UBE2G2 complex activates [this gene product] [SIGNOR; PMID 34199813]
UBB+UBE2H complex activates [this gene product] [SIGNOR; PMID 34199813]
UBB+UBE2I complex activates [this gene product] [SIGNOR; PMID 34199813]
UBB+UBE2J1 complex activates [this gene product] [SIGNOR; PMID 34199813]
UBB+UBE2J2 complex activates [this gene product] [SIGNOR; PMID 34199813]
UBB+UBE2K complex activates [this gene product] [SIGNOR; PMID 34199813]
UBB+UBE2L3 complex activates [this gene product] [SIGNOR; PMID 34199813]
UBB+UBE2L5 complex activates [this gene product] [SIGNOR; PMID 34199813]
UBB+UBE2L6 complex activates [this gene product] [SIGNOR; PMID 34199813]
UBB+UBE2M complex activates [this gene product] [SIGNOR; PMID 34199813]
UBB+UBE2N complex activates [this gene product] [SIGNOR; PMID 34199813]
UBB+UBE2NL complex activates [this gene product] [SIGNOR; PMID 34199813]
UBB+UBE2Q1 complex activates [this gene product] [SIGNOR; PMID 34199813]
UBB+UBE2Q2 complex activates [this gene product] [SIGNOR; PMID 34199813]
UBB+UBE2R2 complex activates [this gene product] [SIGNOR; PMID 34199813]
UBB+UBE2S complex activates [this gene product] [SIGNOR; PMID 34199813]
UBB+UBE2T complex activates [this gene product] [SIGNOR; PMID 34199813]
UBB+UBE2U complex activates [this gene product] [SIGNOR; PMID 34199813]
UBB+UBE2V1 complex activates [this gene product] [SIGNOR; PMID 34199813]
UBB+UBE2V2 complex activates [this gene product] [SIGNOR; PMID 34199813]
UBB+UBE2W complex activates [this gene product] [SIGNOR; PMID 34199813]
UBB+UBE2Z complex activates [this gene product] [SIGNOR; PMID 34199813]
UBC+UBE2A complex activates [this gene product] [SIGNOR; PMID 34199813]
UBC+UBE2B complex activates [this gene product] [SIGNOR; PMID 34199813]
UBC+UBE2C complex activates [this gene product] [SIGNOR; PMID 34199813]
UBC+UBE2D1 complex activates [this gene product] [SIGNOR; PMID 34199813]
UBC+UBE2D2 complex activates [this gene product] [SIGNOR; PMID 34199813]
UBC+UBE2D3 complex activates [this gene product] [SIGNOR; PMID 34199813]
UBC+UBE2D4 complex activates [this gene product] [SIGNOR; PMID 34199813]
UBC+UBE2E1 complex activates [this gene product] [SIGNOR; PMID 34199813]
UBC+UBE2E2 complex activates [this gene product] [SIGNOR; PMID 34199813]
UBC+UBE2E3 complex activates [this gene product] [SIGNOR; PMID 34199813]
UBC+UBE2G1 complex activates [this gene product] [SIGNOR; PMID 34199813]
UBC+UBE2G2 complex activates [this gene product] [SIGNOR; PMID 34199813]
UBC+UBE2H complex activates [this gene product] [SIGNOR; PMID 34199813]
UBC+UBE2I complex activates [this gene product] [SIGNOR; PMID 34199813]
UBC+UBE2J1 complex activates [this gene product] [SIGNOR; PMID 34199813]
UBC+UBE2J2 complex activates [this gene product] [SIGNOR; PMID 34199813]
UBC+UBE2K complex activates [this gene product] [SIGNOR; PMID 34199813]
UBC+UBE2L3 complex activates [this gene product] [SIGNOR; PMID 34199813]
UBC+UBE2L5 complex activates [this gene product] [SIGNOR; PMID 34199813]
UBC+UBE2L6 complex activates [this gene product] [SIGNOR; PMID 34199813]
UBC+UBE2M complex activates [this gene product] [SIGNOR; PMID 34199813]
UBC+UBE2N complex activates [this gene product] [SIGNOR; PMID 34199813]
UBC+UBE2NL complex activates [this gene product] [SIGNOR; PMID 34199813]
UBC+UBE2Q1 complex activates [this gene product] [SIGNOR; PMID 34199813]
UBC+UBE2Q2 complex activates [this gene product] [SIGNOR; PMID 34199813]
UBC+UBE2R2 complex activates [this gene product] [SIGNOR; PMID 34199813]
UBC+UBE2S complex activates [this gene product] [SIGNOR; PMID 34199813]
UBC+UBE2T complex activates [this gene product] [SIGNOR; PMID 34199813]
UBC+UBE2U complex activates [this gene product] [SIGNOR; PMID 34199813]
UBC+UBE2V1 complex activates [this gene product] [SIGNOR; PMID 34199813]
UBC+UBE2V2 complex activates [this gene product] [SIGNOR; PMID 34199813]
UBC+UBE2W complex activates [this gene product] [SIGNOR; PMID 34199813]
UBC+UBE2Z complex activates [this gene product] [SIGNOR; PMID 34199813]
Binding partners, no direction known: [this gene product] [HINT, HPRD; PMID 11331580]; TRIM44 [HINT, HuRI, IntAct; PMID 33961781, 32296183]

Intercellular roles and location: intracellular

Target: TRIM10
Identifier: Q9UDY6
Protein name: E3 ubiquitin-protein ligase TRIM10